Curated chemical-gene interactions, Comparative Toxicogenomics Database (part 7 of 37)
Organism: Homo sapiens

- VEGFB, VENTX, VENTXP1, VENTXP7, VESTAR, VIL1, VILL, VIPR1, VMO1, VMP1, VPREB1, VPS16, VPS28, VPS51, VPS53, VPS9D1, VSIG10, VSIG10L, VSTM2L, VSTM4, VWA1, VWA5B2, WAC, WBP2, WDFY4, WDR13, WDR18, WDR24, WDR25, WDR38, WDR46, WDR81, WDR83, WDR86, WDR88, WDR90, WDR97, WEE1, WFDC2, WFIKKN1, WFIKKN2, WHRN, WNK4, WNT11, WNT4, WNT9A, WRAP73, WSB2, WWP2, XAGE2, XAGE5, XCR1, XIRP1, XKR4, XRCC1, YDJC, YIF1A, YIF1B, YIPF2, YIPF6, YJEFN3, YPEL1, YTHDF3, YY1, ZAP70, ZAR1, ZAR1L, ZBED3, ZBED4, ZBTB1, ZBTB12, ZBTB17, ZBTB25, ZBTB42, ZBTB46, ZBTB47, ZBTB49, ZBTB7A, ZBTB7C, TSLIG1, ZC3H10, ZC3H12D, ZC3H18, ZC3H3, ZC3H7B, ZC3HAV1L, ZCCHC14, ZCCHC3, ZDHHC11, ZDHHC14, ZDHHC16, ZDHHC7, ZDHHC8, ZDHHC8BP, ZDHHC9, ZER1, ZFP1, ZFP41, ZFP92, ZFPM1, ZFR2, ZFTA, ZFTRAF1, ZFYVE28, ZG16B, ZGLP1, ZGPAT, ZIC1, ZIC2, ZIC3, ZIC5, ZIM2, ZKSCAN7, ZMAT4, ZMIZ1-AS1, ZMIZ2, ZMYND10, ZMYND11, ZNF114, ZNF12, ZNF135, ZNF185, ZNF19, ZNF205, ZNF219, ZNF232, ZNF251, ZNF275, ZNF276, ZNF28, ZNF282, ZNF295-AS1, ZNF296, ZNF317, ZNF319, ZNF324, ZNF324B, ZNF34, ZNF354A, ZNF358, ZNF362, ZNF367, ZNF398, ZNF414, ZNF423, ZNF425, ZNF428, ZNF441, ZNF442, ZNF449 (PMID 29154799)
- ZNF467, ZNF469, ZNF473, ZNF48, ZNF497, ZNF503, ZNF503-AS2, ZNF507, ZNF512B, ZNF516, ZNF517, ZNF524, ZNF526, ZNF536, ZNF541, ZNF544, ZNF554, ZNF574, ZNF579, ZNF586, ZNF596, ZNF597, ZNF607, ZNF628, ZNF629, ZNF646, ZNF653, ZNF672, ZNF683, ZNF697, ZNF703, ZNF706, ZNF707, ZNF71, ZNF710, ZNF746, ZNF75D, ZNF76, ZNF768, ZNF771, ZNF777, ZNF785, ZNF786, ZNF787, ZNF831, ZNF833P, ZNF835, ZNF837, ZNF843, ZNF853, ZNF875, ZNHIT1, ZNRF4, ZP1, ZP3, ZPBP2, ZSCAN1, ZSCAN10, ZSCAN18, ZSWIM4, ZSWIM6, ZSWIM9, ZXDA, ZXDB, ZXDC (PMID 29154799)
- ABCA1, ABCC2, ACADM, ACADSB, ACOX1, ACSBG2, ACSL6, ACSM2A, ALDH3A1, ANGPTL4, ANXA9, APOA1, APOA5, ARL6IP1, ASGR1, ATP5F1B, ATP5MC2, ATP5PF, ATP5PO, CACNA1C, CAV1, CD36, MT-CO2, CREB1, CREB3L1, CYP1A2, CYP26A1, DDX3X, DNAJB12, FADS1, FBP1, GK, GLDC, GLG1, GRHL1, HDAC9, HMGCS1, HSPG2, IDH2, LIPC, MAOB, MAPK10, MAPK13, MAPK8, ME1, MIR33A, NFATC3, NPAS2, NPC1L1, NUDT21, OLAH, PLIN2, PNLIP, PNLIPRP2, PPARD, PPIF, PPP1CC, PPP1R21, PSAT1, RGN, RPRD1B, SAR1B, SCARB1, SFXN4, SLC25A20, SMAP1, SORBS2, SUGCT, TNFRSF21, MT-TD, MT-TG, MT-TL1, MT-TM, MT-TP, MT-TS1, MT-TT, TTPA, UGT2B7 (PMID 29501571)
- ADCY8, B4GALNT4, BMF, CCND1, CSMD2, DUSP2, FOXO3, GATA4, IQSEC3, KLF4, KLK3, MAPK1, MEF2A, NAALADL2, NFATC1, NR2F2, PCDH7, RPTOR, RUNX3, SBK1, SMAD3, STAT5A, TCF12, TCF3, TMEM121, TP73, VEZT, VWA8, ZNF74, ZNF750, ZNF865 (PMID 28853863)

The compound results in decreased methylation of gene:
- A1CF, A2M, AADAC, AADACL2, AARSD1, AASDHPPT, AATF, ABAT, ABCA13, ABCA6, ABCB1, ABCB11, ABCB4, ABCC11, ABCC6P1, ABCG8, ABHD10, ABHD17B, ABHD2, ABITRAM, ABRACL, ABTB2, ACAA1, ACAA2, ACAD11, ACAD9, ACAP2, ACBD5, ACER3, ACIN1, ACKR4, ACMSD, ACOT13, ACOX3, ACP1, ACSF2, ACSM2B, ACSS2, ACTR2, ACTR3, ACTR3B, ACTR8, ACVR1C, ACVR2B-AS1, ADAM21, ADAM21P1, ADAM28, ADAM29, ADAMDEC1, ADAMTSL3, ADCYAP1R1, ADD2, ADGRE1, ADGRF1, ADGRF5, ADGRG2, ADGRG7, ADGRV1, ADH1B, ADNP, ADORA1, ADTRP, AFDN, AFDN-DT, AFM, AGBL1, AGBL4, AGFG1, AGGF1, AGK, AGL, AGMO, AGPAT5, AGTR2, AHI1, AHI1-DT, AHR, AK9, AKAP10, AKAP11, AKAP13, AKAP4, AKAP9, AKIRIN2, AKR1B1, AKR1C2, AKR1C3, AKR1C4, AKR1D1, ALAS2, ALB, ALDH3A2, ALDH7A1, ALDOC, ALG10, ALG10B, ALG11, ALG2, ALKAL2, ALPL, AMELX, AMMECR1L, AMOT, AMTN, ANAPC4, ANG, ANGPTL1, ANGPTL3, ANGPTL5, ANKH, ANKMY2, ANKRD12, ANKRD45, ANKRD49, ANO10, ANO4, ANP32CP, ANXA1, ANXA5, AOX1, AP3M2, APBA1, APCDD1, APIP, APLF, APOB, APOOP5, AQP3, AQP7P1, AQP7P2, AQP8, AR, ARAP2, ARFIP1, ARGLU1, ARHGAP29, ARHGAP35, ARHGAP42, ARHGEF26, ARHGEF4, ARID1B, ARID2, ARID4A, ARID4B, ARL13B, ARL14, ARL14EP, ARL15, ARL3, ARL6IP6 (PMID 29154799)
- ARMC3, ARMC9, ARMH4, ARNT, ARPP19, ARRDC3, ARRDC3-AS1, ARSG, ARSI, ART3, ARV1, ASAH1, ASAH2, ASAH2B, ASB12, ASB5, ASB8, ASCC3, ASH1L, ASNSD1, ASPH, INTS13, ASXL3, ATAD1, ATF2, ATF6B, ATL2, ATM, ATMIN, ATP13A3, ATP13A5, ATP1A1, ATP2B4, ATP2C1, ATP5F1C, ATP5F1E, ATP5PF, ATP6V0B, ATP6V0D2, ATP6V1A, ATP6V1H, ATP7B, ATP9B, ATPAF2, ATRAID, ATRNL1, ATXN10, ATXN3L, ATXN7L1, AVEN, AVL9, AVPI1, AZGP1, AZI2, B2M, B3GALNT1, B4GALT2, BAALC, BAALC-AS2, BAAT, BACE2, BACH1, BAG2, BAG5, BAHD1, BAIAP2L1, BANK1, BAZ1B, BBIP1, BBOX1, BBS2, BBS7, BCAP29, BCAS1, BCCIP, BCKDHB, BCL2L1, BCO2, BDH1, BDH2, BDNF, BDNF-AS, BDP1, BEAN1, BEND6, BET1, BFSP1, BFSP2, BHLHE40, BICC1, BLNK, BLOC1S1, BLZF1, BMAL1, BMI1, BMP2, BMP2K, BMP3, BMP5, BMPR1B, BMS1P1, BMS1P2, BMX, BNC2, BNIPL, BRD10, BRD8, BRS3, BRWD1, BTBD1, BTBD10, BTBD7, BTBD9, BTF3P11, BTG3, BTN3A1, BTN3A2, BTN3A3, BZW1, BZW1P2, BZW2, C10orf120, C11orf24, C11orf40, C11orf71, C14orf132, ARMH1, C1orf52, C1orf54, C1orf74, C1orf94, C1RL, C2CD5, TSLIG2, C2orf76, C3orf18, C3orf38, C4BPA, C4orf33, C6, C6orf141, C6orf52, C8A, C8orf44, C9orf85, CA14, CA5BP1, CABP1, CABYR, CACNA1C (PMID 29154799)
- CACNA1E, CACUL1, CADM4, CALCOCO2, CALCRL, CALD1, CALHM4, CALM2, CAMK1G, CAPN8, CAPSL, CARD18, CARD6, CASP3, CASP4, CASS4, CATSPERB, CAV1, CBR1, CBX3, CBY3, CCDC112, CCDC14, CCDC163, CCDC171, CCDC174, CCDC181, CCDC184, CCDC196, CCDC3, CCDC50, CCDC54, CCDC66, CCDC68, CCDC77, CCDC82, CCDC88A, CCDC91, CCL14, CCL15, CCL15-CCL14, CCL21, CCL27, CCL7, CCN3, CCNB1IP1, CCNE1, CCNI, CCNK, CCNL1, CCS, CCSER1, CCT3, CCT4, CCT7, CD163L1, CD1E, CD274, CD3D, CD3G, CD44, CD47, CD55, CD58, CD70, CDADC1, CDC14C, CDC42BPB, CDC7, CDH10, CDH11, CDH19, CDH2, CDH7, CDH9, CDIN1, CDK14, CDK15, CDKL4, CDON, CDR1, CDRT15, CEACAM1, CEACAM8, CELF2, CENPC, CENPF, CENPQ, CENPW, CEP112, CEP126, CEP15, CEP162, CEP170P1, CEP192, CEP290, CEP350, CEP44, CEP57, CEP57L1, CEP70, CEP76, CEP83, CES1, CES1P1, CETN2, CETN3, CFAP119, CFAP47, CFAP61, CFHR1, CFHR3, CFHR5, CFL1P1, CFL2, CGN, CGRRF1, CHAMP1, CHCHD6, CHD2, CHD3, CHD6, CHD9, CHEK2, CHIA, CHIC2, CHML, CHORDC1, CHPT1, CHRDL1, CHRM5, CHRNA1, CHRNA6, CHST9, CIAPIN1, CIART, CILK1, CIMAP3, CLCA4, CLDN12, CLDN14, CLEC14A, CLIP1, CLIP4, CLLU1, CLMN, CLOCK, CLP1, CLRN1-AS1, CLRN2 (PMID 29154799)
- CLVS1, CLXN, CMC4, CMIP, CMPK1, CMTR2, CNBD1, CNDP2, CNGA1, CNN3, CNOT2, CNTN4, CNTROB, COA6, COBLL1, COL13A1, COL19A1, COL2A1, COL4A3, COL4A5, COL4A6, COL5A2, COL6A4P2, COL6A6, COL8A1, COMMD3, COMMD8, COP1, COPA, COPS2, COQ5, COX10, COX7B2, CPB1, CPLX2, CPN1, CPNE3, CPOX, CPQ, CPS1-IT1, CPSF2, CPSF6, CPXCR1, CREM, CRIPT, CRIPTO3, CRISP2, CRISPLD1, CRLS1, CRNKL1, CRNN, CROT, CRY1, CSAG1, CSDE1, CSGALNACT1, CSMD3, CSN1S2AP, CSNK2A1, CSRNP1, CSRNP3, CSRP1, CSRP3, CSTF1, CT62, CTAGE6, CTBS, CTDSP2, CTLA4, CTNNA2, CTSK, CTSO, CTTNBP2NL, CTXN3, CUL1, CUL4A, CWC22, CXCL11, CXCL14, CXCL2, CXCL3, CXCL6, CXXC4, CYLC1, CYP1B1-AS1, CYP27B1, CYP2B7P, CYP2C19, CYP2R1, CYP4X1, CYP51A1, CYRIA, CYRIB, DAPL1, DBIL5P, DBT, DBX2, DCAF13, DCAF6, DCAF8L2, DCBLD2, DCDC1, DCLRE1A, DCP2, DCPH1, DCUN1D3, DCUN1D5, DCX, DDA1, DDIAS, DDIT4L, DDX12P, DDX19A, DDX24, DDX4, DDX42, DDX47, DDX60L, DECR1, DEFB108B, DEFB109A, DEFB109B, DEFB114, DEFB115, DELEC1, DENND1B, DERA, DESI1, DESI2, DEUP1, DFFA, DGAT2L6, DGKH, DHFR, DHRS11, DHRS13, DHRS3, DHRS7, DHX35, DIAPH3, DICER1, DICER1-AS1, DIO2, DIP2B, DIPK1A, DIPK2B, DIRAS2, DIRC1, DIS3, DIXDC1 (PMID 29154799)
- DKC1, DLAT, DLC1, DLG5, DLG5-AS1, DLGAP1, DLL3, DMBT1L1, DNAAF9, DNAH6, DNAI4, DNAI7, DNAJB11, DNAJB4, DNAJC1, DNAJC10, DNAJC24, DNAJC25-GNG10, DNAJC3, DNER, DNTTIP2, DOCK7, DOK5, DOK6, DPAGT1, DPH3, DPM1, DPP10, DPY19L1, DPYD, DPYSL2, DPYSL5, DR1, DRC9, DST, DTL, DTX3L, DUOXA1, DUSP10, DUSP12, DUSP16, DUSP3, DVL3, DYNAP, DYNC1I2, DYNC2LI1, DYNLT2, DZANK1, DZIP3, ECHDC1, EDA2R, EDIL3, EEF1B2, EEF1E1, EEFSEC, EFCAB13, EFCAB14, EFCAB7, EFEMP1, EFR3A, EGFL6, EGFR, EGLN3, EHBP1, EI24, EID2, EIF2A, EIF3L, EIF4A2, EIF4E2, EIF4G1, ELAVL2, ELK1, ELMO2, ELMOD2, ELOC, ELP1, ELP4, EMC2, EML6, EMSY, ENC1, ENOX1, ENOX2, ENTHD1, ENTPD7, EPB41L4A, EPB41L4A-AS1, EPB41L4B, EPB41L5, EPHA10, EPHA4, EPHA5, EPHA6, EPHA7, EPHX1, EPHX2, EPOP, EPPIN, EPS8, ERC2, ERC2-IT1, ERCC6, ERCC6L2, ERCC8, ERG28, ERGIC2, ERICH3, ERMAP, ERMARD, ERO1A, ERP29, ERP44, ERVMER61-1, ESRRG, ETFRF1, ETS1, ETV1, EVA1C, EVI2A, EXOC1, EXOC2, EXOC5, EXT1, EXTL2, F2RL2, F8, FABP4, FABP5, FABP9, FAF1, FAH, FAM106A, FAM106C, FAM117A, FAM120A, FAM120AOS, FAM120B, FAM131A, FAM133A, FAM133B, FAM133CP, FAM13B, FAM163A, FAM170A, FAM185A, MIMS1, FAM227B, FAM24B, FAM3C (PMID 29154799)
- FAM41C, FAM47E, RIPOR2, RUMY4, FAM76B, FAM81B, FAM91A1, FANCB, FANCG, FAP, FARS2, FASTKD2, FAT1, FATE1, FBXL14, FBXL17, FBXL5, FBXO15, FBXO16, FBXO21, FBXO25, FBXO3, FBXO33, FBXO34, FBXO38, FBXO8, FBXO9, FBXW2, FBXW7, FCER1A, FCGR1A, FCGR2B, FCGR2C, FCRL2, FCRL3, FDCSP, FDPS, FEM1B, FER, FGA, FGD4, FGF14, FGF7, FGFR1OP2, FGG, FGL1, FHL1, FIBIN, FIG4, FILIP1, FJX1, FKBP14, FKBP15, FKBP3, FLG2, FLRT2, FMO2, FMO3, FN1, FNDC3A, FNDC4, FNTA, FOXD4, FOXD4L3, FOXD4L6, FOXN3, FOXRED1, FRAT2, FRG1, FRG2C, FRMD7, FRMPD4, FSCB, FSIP1, FTMT, FTO, FTSJ3, FTX, FUBP3, FUNDC1, FUT8-AS1, FZD3, FZD4, FZD6, G3BP2, GAB2, GABPA, GABRA1, GABRA2, GABRA3, GABRA5, GABRG1, GABRG3, GABRP, GABRQ, GALK2, GALNT13, GALNT3, GALNT5, GALNTL6, GALR2, GAR1, GARIN2, GAS2, GAS2L1P2, GAS2L3, GAS5, GBA3, GBP4, GBP5, GBP7, GCA, GCG, GCKR, GCSAM, GDAP1, GDAP2, GDF6, GDF9, GEMIN5, GEN1, GFRAL, GGNBP2, GGT7, GHR, GID4, GIGYF2, GIMAP2, GIMAP4, GINS3, GIPC1, GIPR, GJC1, GK2, GKAP1, GLI3, GLIPR1, GLIPR1L2, GLIS3, GLRA1, GLRX, GLS2, GLUD1, GLYATL1, GNA13, GNB5, GNG10, GNG2, GNPDA2, GNPNAT1 (PMID 29154799)
- GOLGA5, GOLGA6B, GOLGA6C, GOLGA7, GOLGA7B, GOLPH3L, GPC5, GPM6B, GPR135, GPR15, GPR150, GPR158, GPR158-AS1, GPR171, GPR18, GPR21, GPR26, GPR37, GPR83, GPHRA, GPHRB, GPRASP3, GPT2, GPX2, GPX5, GRAMD1C, GRAMD2B, GRB10, GREM2, GRIA1, GRIA4, GRM7, GRM8, GSAP, GSDME, GSG1, GSTCD, GSX2, GTF2A1, GTF2A2, GTF2H1, GUCA1A, GUCY2EP, GUF1, GUSBP1, GUSBP4, GXYLT2, GYPB, H1-2, H2AC17, H2AC18, H2AC19, H2AC20, H2AJ, H2BC17, H2BC21, H3-3B, H4C4, H4C9, HABP2, HADHA, HADHB, HAPLN1, HAPSTR1, HARS2, HAUS3, HCCS, HDGFL1, HDLBP, HDX, HECTD2, HECTD2-AS1, HELQ, HEMK1, HEPACAM, HEPACAM2, HEPH, HHAT, HHLA2, HIF1A, HIGD1A, HIGD1C, HIKESHI, HIPK1, HIPK2, HIVEP1, HJV, HLA-B, HLA-DRB5, HMGB1, HMGCR, HMGCS1, HMGN3, HMGN5, HMGXB4, HMHB1, HNF1B, HNF4G, HNRNPA2B1, HNRNPF, HNRNPK, HNRNPLL, HNRNPR, HNRNPU, HNRNPUL2, HOATZ, HOMER2, HOOK1, HOPX, HORMAD1, HOXA10, HOXA11, HOXA11-AS, HOXA5, HOXA6, HOXB9, HOXC10, HOXC4, HOXD4, HP, HPR, HPS3, HPS5, HPYR1, HRG, HRH1, HS6ST3, HSCB, HSD17B7, HSF2BP, HSPA14, HTATSF1, HTN1, HTN3, HTR1E, HTR2A, HTR2B, HTR4, HUWE1, HYCC2, HYDIN, HYI, ICE1, IDE, IDNK, IFI16, IFI27L1, IFI6, IFNA21, IFNGR1 (PMID 29154799)
- IFNK, IFT20, IFT70A, IFT70B, IFT80, IFTAP, IGF1, IGF2BP3, IGFBP5, IGSF3, IL11RA, IL13RA1, IL13RA2, IL1R2, IL1RAP, IL1RAPL2, IL22, IL2RA, IL33, IL7, IMMP1L, IMPG2, INHBA, INHBA-AS1, INPP4B, INSC, INSIG1, INSIG2, INSL4, INTS4P1, INTS4P2, INTS7, INVS, IP6K2, IPO11, IPO8, SNHG14, IQGAP2, IRAK4, IREB2, IRF2, IRF6, IRX1, ISCA2, ISCU, ISM1, ISOC1, ITGA2, ITGA7, ITGA9, ITGAV, ITGB1, ITGB3BP, ITK, ITPR2, ITPRID2, ITSN2, IWS1, JAGN1, JAK1, KALRN, KANK1, KANSL1, KANSL1L, KAT2B, KAT6A, KATNBL1P6, KBTBD12, KBTBD2, KBTBD3, KBTBD4, KBTBD7, KBTBD8, KCMF1, KCNA4, KCND2, KCNE2, KCNE4, KCNH1, KCNJ16, KCNJ8, KCNJ9, KCNK15, KCNS3, KCNT2, KCTD21, KDM2A, KDM3B, KDM8, KDSR, KHDRBS2, KIAA0586, KIAA0825, KIAA1143, KIAA1217, KIAA1586, KIF15, KIF18A, KIF20A, KIF24, KIF25, KIF4A, KL, KLF3-AS1, KLF9, KLHL13, KLHL23, KLHL28, KLRC4, KMO, KNL1, KNTC1, KRTAP1-1, KRTAP1-3, KRTAP13-3, KRTAP19-3, KRTAP19-4, KRTAP22-1, KRTAP2-3, KRTAP26-1, KRTAP5-AS1, KRTAP6-2, KYNU, LACC1, LACTB2, LAMC2, LAMP1, LARP7, LAS1L, LAYN, LCA5, LCE1A, LCE2D, LCE3D, LCE4A, LCE6A, LCP1, LEF1, LEF1-AS1, LEKR1, LEMD2, LETMD1, LGR4, LGR6, LHFPL7, LHX6, LIG3, LIMD1, LIMS1, LINC00052 (PMID 29154799)
- LINC00115, LINC00158, LINC00242, LINC00260, LINC00265, LINC00515, LINC00525, LINC00574, LINC00612, LINC00652, LINC00691, LINC00705, LINC00863, LINC01128, LINC01138, LINC01142, LINC01312, LINC01555, LINC01559, LINC01777, LINC02203, LINC02249, LINC02877, LINC03042, LINGO2, LINGO4, LIPF, LIPJ, LIPT1, LITAF, LLPH, LMBRD1, LMCD1, LMO4, LMO7, LMOD3, LMTK3, LNX2, LPAR4, LPAR6, LPGAT1, LPIN1, LPO, LPP, LRBA, LRCH1, LRIF1, LRIG3, LRP11, LRP12, LRP2, LRP6, LRPPRC, LRRC1, LRRC23, LRRC42, LRRC66, LRRC7, LRRC8B, LRRC8C, LRRK2, LSM6, LSMEM1, LSP1P3, LTAP1, LTBP1, LUC7L2, LUM, LURAP1L, LUZP6, LYRM1, LYRM4, LYSET, LYST, LYZL4, LZTFL1, MACC1, MACF1, MACO1, MACROD2, MACROH2A1, MACROH2A2, MADD, MAFB, MAGEA11, MAGEB10, MAGEC1, MAGEE2, MAGEH1, MAGI1, MAGI2, MAN1A2, MAOB, MAP10, MAP2K3, MAP2K4P1, MAP3K19, MAP3K4, MAP3K7, MAP4K4, MAPDA, MAPKAP1, MARCKS, MARCO, MARK1, MASP1, MAT2A, MATN3, MBD3L3, MBD3L4, MBD3L5, MBD4, MBD5, MBLAC2, MBNL3, MBTD1, MBTPS2, MCCC2, MCHR2, MCM8, MDFIC, MDH1, MECOM, MED13, MED13L, MED14, MED19, MEF2A, MEIS3P1, MEP1A, MEPCE, MEPE, METTL14, METTL15, METTL18, METTL4, MEX3C, MFSD1, MGAT2, MGST1, MGST3, MICU3, MIER1, MIMT1, MINPP1, MIPEP, MIR31HG, MIR924HG, MKX, MLLT10 (PMID 29154799)
- MMACHC, MMADHC, MMD, MMUT, MOAP1, MOB3B, MOB4, MOBP, MOCS1, MOCS2, MOGAT1, MOK, MORC1, MORF4L2, MORN5, MOSPD2, MOV10, MPC2, MPHOSPH9, MPPED2, MRC1, MRFAP1L1, MROH2B, MRPL14, MRPL44, MRPL50, MRPL51, MRPS18C, MRPS6, MRRF, MRTFB, MS4A13, MS4A14, MSH3, MSH4, MSI2, MSR1, MSX2, MT1IP, MTAP, MTCL3, MTCP1, MTF2, MTFR2, MTHFD2L, MTHFS, MTMR3, MTMR4, MTNR1B, MTPN, MTRF1L, MTSS1, MTSS2, MTX2, MUC13, MUSK, MYCBP2, MYH10, MYH15, MYH8, MYH9, MYL12B, MYO16, MYO1G, MYO5A, MYOZ2, MYPN, MYRFL, MZT1, N4BP2L2, N4BP2L2-IT2, NABP1, NADK2, NAGPA, NALCN, NAP1L3, NAPG, NAT1, NAT8, NAT8B, NAV2, NBN, NBPF10, NBPF8, NCAPD2, NCAPD3, NCAPG, NCBP1, NCKAP1, NCKAP5, NUCLEOLIN, NCOA1, NCOA5, NCOA7, NCOR1P1, NCRUPAR, NDC80, NDP, NDRG2, NDST1, NDUFA9, NDUFAF2, NDUFAF7, NDUFB3, NDUFS1, NDUFS3, NDUFS4, NDUFV2, NECTIN3, NEDD1, NEDD4, NEFH, NEK10, NEK11, NEK6, NEK7, NELL1, NEMF, NET1, NEUROG2, NF1, NFATC3, NFE2L3P2, NFKBIZ, NFRKB, NGRN, NHEG1, NHLRC1, NIPAL1, NIPAL2, NIPSNAP3B, NKAIN3, NKAPP1, NKTR, NKX6-1, NLGN4X, NLN, NLRP14, NME7, NMNAT2, NMT2, NOC3L, NOG, NOL4, NOS1AP, NOTCH2, NOTCH2NLA, NOVA1, NOX4, NPAS2 (PMID 29154799)
- NPAT, NPC2, NPHP3-AS1, NPR2, NPSR1, NPY2R, NQO2, NR1D1, NR1I2, NR2C2, NR3C1, NR6A1, NRAS, NRBP1, NRIP1, NRXN3, NSDHL, NSG2, NT5C1B, NT5DC1, NT5E, NTAN1, NTM, NTMT2, NUCKS1, NUDT2, NUDT21, NUDT4, NUDT4B, NUP153, NUPR1, NUS1, NUTM2A-AS1, NXF2, NXF2B, NXPE3, OCIAD1, ODF2L, ODR4, OFD1, OGFOD1, OGFRL1, OLFM4, OMA1, OPN3, OPN5, OPRM1, OR10A4, OR10A6, OR10G9, OR10J3, OR10X1, OR13C4, OR13C9, OR13D1, OR13H1, OR1D2, OR1L4, OR2A2, OR2L13, OR2M1P, OR2M2, OR2M3, OR2M5, OR2T10, OR2T12, OR2T4, OR4A5, OR4C12, OR4C15, OR4F6, OR4M1, OR4M2, OR4N4, OR4Q3, OR4S1, OR4X1, OR4X2, OR51B4, OR51G1, OR51S1, OR52A1, OR52E2, OR52K2, OR56A3, OR56A5, OR5AR1, OR5AS1, OR5B12, OR5B2, OR5D14, OR5D16, OR5D18, OR5H14, OR5H2, OR5H6, OR5K1, OR5L1, OR5M1, OR5V1, OR6A2, OR6C74, OR6K2, OR6N2, OR6T1, OR7E156P, OR8B4, OR8G5, OR8I2, OR8J3, OR9A4, OR9G1, OR9G9, OR9I1, OR9K2, OR9Q1, ORC3, ORM1, ORM2, ORMDL1, ORMDL2, OS9, OSBP, OSGEPL1, OSTC, OTOL1, OTOP1, OTULIN, OVGP1, OXGR1, OXNAD1, OXR1, P2RY10, P2RY14, P4HA1, PA2G4P4, PABPC4, PACC1, PACRG, PAG1, PAGE4, PAK1IP1, PAK2, PALM2AKAP2, PALMD, PAMR1, PANK1, PANK2, PANK3, PAPPA2 (PMID 29154799)
- PARP2, PARP4, PARP8, PART1, PATE1, PAX9, PBRM1, PCAT4, PCBD1, PCBP3, PCCA, PCCB, PCDH11X, PCDH11Y, PCDH9, PCDHA11, PCDHA12, PCDHA13, PCDHAC1, PCDHB10, PCDHB11, PCDHB7, PCDHB8, PCDHB9, PCF11, PCGEM1, PCID2, PCK1, PCOTH, PCP4L1, PDC, PDCD4, PDCD4-AS1, PDE11A, PDE1C, PDE3B, PDE4DIP, PDE5A, PDE6D, PDE7A, PDGFC, PDHX, PDIA3, PDLIM1, PDP1, PDXDC1, PDXDC2P, PEA15, PEDS1-UBE2V1, PEG10, PELP1, PERP, PEX14, PEX2, PEX3, PFKM, PGBD3, PGM3, PGM5, PGM5-AS1, PGM5P2, PGRMC1, PGRMC2, PHACTR2, PHF12, PHF19, PHF2P1, PHGDH, PHKA1, PHLDB2, PHOX2B, PIBF1, PIGC, PIGF, PIK3C2G, PIK3C3, PIK3CA, PIK3R3, PIK3R5, PINX1, PIP4P2, PITPNB, PITPNC1, PITX2, PKIB, PLA1A, PLAG1, PLAGL1, PLAGL2, PLCB4, PLCH1, PLCL2, PLCXD2, PLEK2, PLEKHA1, PLEKHA5, PLEKHA7, PLG, PLGLB1, PLGLB2, PLPPR4, PLS3, PLSCR1, PLXDC2, PLXNA2, PMAIP1, PMP2, PNKD, POC5, PODN, POFUT1, POLA1, POLE4, POLR1D, POLR3C, POLR3E, POLR3F, POM121, POM121L8P, PON1, PON2, PON3, POP1, POSTN, POT1, POTEF, POU4F1, POU4F2, POU4F3, POU5F1B, PP12613, PPA2, PPARG, PPARGC1A, PPBP, PPBPP1, PPBPP2, PPCS, PPM1B, PPP1CB, PPP1R12A, PPP1R14C, PPP1R15B, PPP1R2, PPP1R2B, PPP1R3A, PPP1R9A, PPP2R1A, PPP2R5A, PPP3CA (PMID 29154799)
- PPP3CB, PPP4R2, PRADC1, PRDM1, PRDM10-DT, PRDM8, PRG4, PRH2, PRIMPOL, PRKAR1A, PRKAR2B, PRKCG, PRKD3, PRKN, PRKRIP1, PRMT8, PROK2, PROSER1, PROSER2, PRPF39, PRPF40A, PRR27, PRR32, PRR34-AS1, PRRC2C, PRRG4, PRSS37, PRSS58, PRUNE1, PSD3, PSMA1, PSMA3-AS1, PSMA5, PSMC5, PSMC6, PSMD1, PSMD13, PSME3, PSME3IP1, PSMF1, PSMG2, PTAR1, PTBP2, PTDSS1, PTEN, PTGDR, PTGER2, PTGR2, PTGS2, PTPN2, PTPN3, PTPRD, PTPRJ, PTPRN, PTPRQ, PTTG1, PUM2, PURG, PUS7L, PWAR1, PWWP3B, PYGB, PYM1, PYROXD1, QDPR, R3HDM1, RAB14, RAB18, RAB21, RAB27B, RAB28, RAB29, RAB30, RAB39B, RAB3GAP2, RAB40A, RAB43, RAB4A, RAB5A, RAB9B, RABEP1, RABGAP1, RABGGTB, RAD51AP2, RADX, RAG1, RALGAPA1, RALGPS2, RANBP6, RANGAP1, RAP1B, RAP1GDS1, RAP2B, RAPGEF2, RARB, RARS2, RASGRP3, RASSF6, RAX, RB1, RB1CC1, RBCK1, RBFOX2, RBM12B, RBM12B-AS1, RBM17, RBM18, RBM26, RBM47, RBM7, RBMS1, RBMS3, RBP4, RBPMS, RCAN2, RCHY1, RCL1, RCN2, RDH5, REEP1, REG1A, REP15, REPS1, RERE, REV1, REXO2, RFC4, RFT1, RFTN1, RFX3, RGMA, RGP1, RGPD1, RGPD4, RGPD4-DT, RGS1, RGS2, RGS20, RGS21, RHBDD1, RHOA, RHOQ, RIC8B, RICTOR, RIDA, RIGI, RIMOC1, RIMS1, RIN2, RIOK2 (PMID 29154799)
- RIPK2, RIPK4, RIT2, RMND1, RNASE2, RNASE3, RNASE4, RND3, RNF121, RNF130, RNF133, RNF145, RNF152, RNF167, RNF180, RNF19A, RNF2, RNF40, RNFT1, RNLS, RNPC3, RNU5D-1, RNU5E-1, RO60, ROCK1, ROPN1B, ROR1, RORC, RP1, RPA3, RPAP3, RPL13A, RPL13AP5, RPL14, RPL23, RPL36AL, RPL36AP33, RPL37A, RPL5, RPL9, RPLP1, RPN2, RPRM, RPS13, RPS14, RPS23, RPS7, RPUSD4, RRAGB, RRAGC, RRAGD, RRP1B, RSBN1, RSKR, RSPO2, RSPRY1, RSRC2, RTF2, RTKN, RTKN2, RTL3, RTL4, RTL8A, RTL9, RTP3, RUNX1, RUNX2, RUSC2, RWDD2A, RWDD4, RXYLT1, S100B, S100PBP, SACM1L, SAP30BP, SARNP, SART3, SASH1, SASS6, SATL1, SBF2, SCARB2, SCARNA17, SCARNA20, SCARNA23, SCFD1, SCFD2, SCHIP1, SCIN, SCMH1, SCN10A, SCN3A, SCN8A, SCYL2, SDAD1, SDCCAG8, SDHAF3, SDR16C6P, SDR42E1, SEC22A, SEC23B, SEC24B, SEC61A1, SEC61B, SEH1L, SELENOF, SELENOI, SELENOS, SELL, SELP, SEM1, SEMA5B, SENP6, SEPHS2, SEPTIN2, SEPTIN7, SERF1A, SERF1B, SERGEF, SERINC1, SERP1, SERP2, SERPINA10, SERPINE1, SERPINE2, SERTAD2, SERTAD4, SERTAD4-AS1, SESN1, SETD3, SETD5, SETD7, SETMAR, SF3B3, SFPQ, SFRP1, SFSWAP, SFT2D3, SFTA3, SFXN2, SGCD, SGK3, SGMS1, SGO2, SGTB, SH3BGRL, SH3BGRL2, SH3BP4, SHC4, SHH (PMID 29154799)
- SHISA6, SHISA9, SHLD2P1, SHLD2P3, SHOC2, SHQ1, SHROOM4, SIAE, SIAH2, SIGLECL1, SIGMAR1, SIMC1, SIPA1L3, SIRPG, SIRT3, SIX1, SKA2, SKIDA1, SKP2, SLAIN1, SLC10A7, SLC12A2, SLC12A2-DT, SLC16A10, SLC16A7, SLC17A2, SLC17A4, SLC17A6, SLC18A2, SLC19A2, SLC1A2, SLC20A1, SLC22A23, SLC22A5, SLC22A9, SLC23A2, SLC25A11, SLC25A13, SLC25A15, SLC25A24, SLC25A25, SLC25A28, SLC25A3, SLC25A32, SLC25A40, SLC25A51, SLC25A51P1, SLC2A13, SLC2A9, SLC30A7, SLC30A8, SLC31A1, SLC34A2, SLC35A1, SLC35B1, SLC35B4, SLC35D1, SLC35F4, SLC35F5, SLC38A2, SLC38A4, SLC38A6, SLC39A10, SLC39A14, SLC41A2, SLC44A1, SLC46A1, SLC4A10, SLC5A3, SLC5A9, SLC66A1LP, SLC7A1, SLC7A13, SLC7A2, SLC9A9, SLCO1B1, SLFN5, SLITRK5, SLPI, SLX4, SMAD1, SMAD5, SMARCD2, SMC2, SMC4, SMC5, SMCO4, PPP4R3A, SMIM30, SMIM43, SMNDC1, SMO, SMPDL3A, SMUG1, SMYD5, SND1-IT1, SNHG12, SNORA13, SNORA21, SNORA35, SNORA4, SNORA41, SNORA50C, SNORA55, SNORA61, SNORA63, SNORA66, SNORA74A, SNORA77, SNORA79, SNORA81, SNORD104, SNORD111, SNORD113-4, SNORD113-5, SNORD113-6, SNORD113-7, SNORD114-6, SNORD126, SNORD17, SNORD21, SNORD32A, SNORD33, SNORD34, SNORD35A, SNORD44, SNORD45A, SNORD45B, SNORD45C, SNORD47, SNORD51, SNORD75, SNORD76, SNORD77, SNORD78, SNORD79, SNORD80, SNORD81, SNORD82, SNORD99, SNRPA1, SNX16, SNX2, SNX5, SNX9, SOCS5, SORBS2, SOS1, SOS2, SOWAHB (PMID 29154799)
- SOX14, SOX2, SOX2-OT, SP4, SP8, SPA17, SPAG5, SPAG6, SPANXN1, SPANXN2, SPANXN4, SPATA31D5P, SPATA31F1, SPATA31F2P, SPATA4, SPATA41, SPATS2L, SPC25, SPIN2B, SPINK13, SPINK8, SPMIP6, SPMIP7, SPO11, SPP2, SPPL2A, SPRED2, SPRR1B, SPRR2C, SPRR2E, SPRR2F, SPRY3, SPRYD4, SPSB4, SRP68, SRPK2, SRPRA, SRPRB, SRRD, SRRM1, SRSF3, SRSF7, SSBP1, SSH2, SSUH2, ST13, ST3GAL3, ST8SIA4, ST8SIA6, STAC, STAMBP, STARD4, STK38L, STN1, STOX2, STRN, STT3B, STX6, STX7, STX8, STYK1, SUCO, SUDS3, SUGP2, SUGT1P1, SUGT1P3, SUN3, SUPT3H, SUSD4, SUSD5, SUV39H2, SVEP1, SVOP, SYBU, SYN3, SYPL1, SYT14, SYT6, TAAR3P, TAAR9, TAB3, TAC4, TACC2, TADA1, TAF9, TAFA1, TANK, TAOK3, TAPT1, TAPT1-AS1, TARS1, TAS2R16, TAS2R30, TAS2R42, TAS2R43, TAS2R60, TASOR, TBC1D14, TBC1D15, TBC1D2B, TBPL1, TBPL2, FYRD1, TBX20, TBXAS1, TCAF1, TCAF2, TCAIM, TCERG1, TCHH, TCTA, TDP2, TDRD3, TECTB, TENT4A, TES, TEX15, TEX2, TEX47, TFAP2A, TFAP2B, TFG, TGFB2, TGM2, THAP2, THAP5, THAP6, THBD, THRB, THSD1P1, TIGD4, TIGD7, TIMD4, TIMM10B, TIMM17A, TIMM9, TIMP1, TIMP3, TINAG, TIPARP, TIPARP-AS1, TJAP1, TLCD4, TLK2, TLNRD1, TLR1, TLR4, TM4SF4, TM9SF3, TMA16 (PMID 29154799)
- TMBIM4, TMC1, TMC3, TMCC1, TMED10, TMED10P1, TMED5, TMEFF1, TMEM106B, TMEM108, TMEM116, TMEM131L, TMEM140, TMEM144, TMEM168, TMEM176A, TMEM176B, TMEM178A, TMEM196, TMEM200C, TMEM209, TMEM239, TMEM244, TMEM260, CDC50CP, TMEM45A, TMEM45B, TMEM53, TMEM59, TMEM60, TMEM63B, TMEM64, TMEM65, TMEM87A, TMPO, TMPRSS11B, TMSB15A, TMTC4, TMX2, TMX3, TNFAIP1, TNFRSF10B, TNKS, TNKS2, TNS1, TNS2, TOGARAM1, TOMM22, TOP2B, TOR1AIP2, TOR3A, TOX3, TP53TG1, TP53TG3, TP53TG3B, TPD52, TPR, TPST1, TPTE2P1, TPTE2P6, TPTEP1, TPX2, TRA, TRAF5, TRAM1, TRAM1L1, TRAPPC11, TRAPPC2, TRHDE, TRHR, TRIB2, TRIM16L, TRIM33, TRIM35, TRIM44, TRIM53AP, TRIM64, TRIO, TRMT13, TRMT1L, TRMT44, TRMT5, TRMT6, TRNAU1AP, TRPA1, TRPC3, TRPM1, TSACC, TSG1, TSGA10, TSHB, TSHR, TSHZ2, TSPAN19, TSPAN5, TSPAN7, TSPAN8, TSPYL3, TTBK1, TTC13, TTC14, TTC19, TTC28-AS1, TTC29, TTC39C, TTC3P1, TTC8, TTF2, TTLL9, TTN, TTPA, TTR, TUSC7, TUT7, TXNRD3, UACA, UBA3, UBA5, UBA6-DT, UBAC2, UBAP2L, UBC, UBE2E3, UBE2G2, UBE2Q2, UBE2S, UBE2V1, UBE2Z, UBE4B, UBN2, UBTD2, UBXN2B, UCHL5, UFC1, UFD1, UGDH, UGT1A3, UGT1A4, UGT1A5, UGT2A1, UGT2A2, UGT2A3, UGT2B11, UGT2B15, UGT2B17, UGT2B28, UGT2B7, UNC5C, UOX, UPF1 (PMID 29154799)
- UPF3A, UPK1B, UPP2, UQCRB, UQCRQ, UROS, USP11, USP3, USP32, USP32P1, USP35, USP38, USP45, USP54, USP6NL, USP9X, UTP14C, UTP20, UTP25, UTP4, UTS2B, UXT, UXT-AS1, VANGL1, VBP1, VCP, VCPIP1, VCX2, VCX3A, VGLL1, VGLL2, VIPR2, VNN3P, VOPP1, VPS13B, VPS26B, VPS37A, VPS45, VRK2, VWC2, VWC2L, WARS2, WASHC5, WASL, WDFY3-AS2, WDPCP, WDR12, WDR19, WDR3, WDR33, WDR87, WDSUB1, WFDC11, WHAMM, WHAMMP2, WLS, WNK1, WNT2, WT1, WT1-AS, WTAP, WWC2, WWC2-AS2, WWP1, XCL2, XIRP2, XKR7, XPA, XPO7, XXYLT1, XYLB, YARS1, YBX3P1, YPEL2, YWHAQ, ZBTB14, ZBTB18, ZBTB24, ZBTB26, ZBTB34, ZBTB37, ZC2HC1A, ZC3H12C, ZC3H13, ZC3H14, ZCCHC18, ZCCHC24, ZCWPW1, ZCWPW2, ZDHHC21, ZDHHC23, ZFAND2A, ZFAND5, ZFHX3, ZFHX4, ZFP28, ZFP69, ZFYVE9, ZKSCAN1, ZMAT1, ZMAT3, ZMYM2, ZMYM6, ZNF112, ZNF117, ZNF165, ZNF174, ZNF184, ZNF189, ZNF197, ZNF214, ZNF22, ZNF227, ZNF22-AS1, ZNF236, ZNF248, ZNF252P, ZNF266, ZNF280A, ZNF280B, ZNF281, ZNF300P1, NOAZFP, ZNF345, ZNF385B, ZNF385D, ZNF395, ZNF407-AS1, ZNF429, ZNF438, ZNF444, ZNF451, ZNF480, ZNF510, ZNF512, ZNF518B, ZNF519, ZNF542P, ZNF569, ZNF572, ZNF593, ZNF595, ZNF599, ZNF606, ZNF624, ZNF626, ZNF639, ZNF641, ZNF654, ZNF660 (PMID 29154799)
- ZNF664, ZNF677, ZNF691, ZNF708, ZNF717, ZNF718, ZNF770, ZNF782, ZNF804B, ZNF83, ZNF84, ZNRF1, ZNRF2, ZNRF2P1, ZNRF3, ZPLD1, ZSCAN29, ZSCAN32, ZSCAN9, ZSWIM7, ZUP1, ZWINT, ZZZ3 (PMID 29154799)
- ABCC3, ACSL4, ACSM3, ALAS1, ALDH1A1, ALG1, APOO, ATP5ME, ATP5MGL, MT-ATP6, CCN2, CEBPA, CPS1, CPT1A, CYP2A6, CYP2B6, CYP4B1, DDX56, DECR2, DGKA, DHRS1, EMC10, FABP2, FDFT1, FHL2, GSTA2, HDAC1, IVD, LINC00842, MAPK11, MYC, MT-ND1, MT-ND4, NFAT5, NFKB1, NFKB2, NIPSNAP1, OXSM, PHYH, PIPOX, SAMM50, SUCLG2, MT-TI, MT-TQ, MT-TV, MT-TY, TXNRD1, UGT1A10, VDR (PMID 29501571)
- ANPEP, BMS1P18, CDKN1A, CHEK2P2, MT-CO1, MT-CO2, CREBBP, CTBP2, EGR1, EMBP1, EP300, FOS, HAVCR1P1, KLF2, LINC01250, NCOR1, NRBF2, RARA, RORA, RPS6KA5, RXRA, SIRT1, SP3, TCF4, TCF7L2, MT-TA, MT-TC, MT-TD, MT-TN, MT-TS1, ZNF733P, ZNF786 (PMID 28853863)

The compound results in decreased expression of protein:
- ABAT, ABHD5, ACACA, ACACB, ACADL, ACADM, ACADSB, ACSL3, ACSM2A, ACSM5, ADH1C, ADH4, ADH6, ALAD, ALAS1, ALDH5A1, ANXA8L1, APOA1, APOE, ARG2, BHMT2, CARS1, CMAS, COG1, DCAKD, DDX56, DMAC2L, DNAJC7, DNPEP, DPYS, EIF2B4, FAH, FBP1, GALE, GK, GOT1, GOT2, GSTA2, HAAO, HAO2, HSD3B7, IDNK, IKBKG, IPO4, IVD, ME1, MFN2, MYOF, OSTF1, PIEZO1, PISD, PKLR, PLIN2, PSAT1, PYCARD, RGN, RPRD1B, SCARB1, SEPHS2, SHPK, SLC12A7, SMAD3, SMAP1, SORBS2, STAT5B, SUGCT, TM7SF3, TMEM97 (PMID 29501571)
- ENO2, TUBB3 (PMID 18599177)
- FOXA2, POU5F1 (PMID 34742744)
- GPX4, SLC40A1 (PMID 39147356)
- VIM, ZEB1 (PMID 19628293)
- BCL2L1 (PMID 22814014)
- BIRC5 (PMID 21771726)
- F13A1 (PMID 12859294)
- HDAC2 (PMID 17653085)
- HDAC7 (PMID 24200999)
- INSL3 (PMID 37505509)
- NEFM (PMID 19766605)
- SOD2 (PMID 25745980)

The compound results in increased expression of protein:
- ABCB4, ABCC2, ABCC3, AKR1B1, ALDH1A1, ALDH1A2, ALG1, APOB, APOC2, APOO, ARL6IP1, CAV1, CNNM4, COQ9, DDX3X, DNAJB12, GALK2, GLG1, HMGCS1, HYDIN, IGF2R, MAPK14, MGLL, NFKB1, NFKB2, NUDT21, OGDH, PPP1R21, RAB11FIP2, SLIRP, FASTKD4, TSFM, VPS26C (PMID 29501571)
- ACACA, ACLY, ELOVL6, SCD, SREBF1 (PMID 30003287)
- CCNA1, PAX3, SIX1 (PMID 19101580)
- CDKN1C, CDKN2B, CDKN2D (PMID 22083351)
- ACSL4, TFRC (PMID 39147356)
- BAX, FAS (PMID 19006566)
- CD36, FASN (PMID 25716160)
- CDKN1A, TRADD (PMID 17653085)
- CYP11A1, CYP17A1 (PMID 14576182)
- DGAT2, GPT (PMID 33007364)
- FABP4, NR1I2 (PMID 33901630)
- SLC1A2, SLC1A3 (PMID 29778792)
- ADIPOQ (PMID 19085528)
- AKT1 (PMID 19440698)
- ALB (PMID 25084468)
- CASP8 (PMID 21771726)
- CDH1 (PMID 19628293)
- CDKN1B (PMID 21737646)
- CFB (PMID 3124010)
- DPPA2 (PMID 20201064)
- ESR1 (PMID 19772891)
- IL5 (PMID 15794184)
- SLC5A5 (PMID 16954431)
- SMN2 (PMID 19150990)

The compound affects the methylation of gene:
- ABAT, ABCG1, ABCG8, ACACA, ACACB, AMN, ATP6AP2, CACNA1D, CEL, CMAS, CNNM4, MT-CO3, CREB5, MT-CYB, ECHDC2, FABP6, GOT2, GPAM, HDAC11, HMGCR, ITGA6, LDLR, LDLRAP1, MAPK4, MIR7109, MYOF, MT-ND2, MT-ND5, NFATC1, NGEF, NR1H4, OSTF1, PHB1, PISD, PNLIPRP1, PRKACB, PRKCB, RARB, NR4A2, RNR2, SDC1, ST6GAL1, SULT2A1, TIAM2, TSFM (PMID 29501571)

The compound results in decreased activity of protein:
- ABCB11, ABCB4, ABCC2, ABCC4, CYP3A4, SLC10A1, SLCO1B1, SLCO1B3, UGT1A3, UGT2B7 (PMID 39023798)
- HDAC1, HDAC2, HDAC3 (PMID 15103026)
- ABCB1 (PMID 18408562)
- CYP19A1 (PMID 17959350)
- GSK3B (PMID 19101580)
- HSD3B2 (PMID 15730543)
- PON1 (PMID 28032682)

The compound results in increased phosphorylation of protein:
- AKT1, GSK3B (PMID 19440698)
- MAPK1, MAPK3 (PMID 19006566)

The compound results in increased cleavage of protein:
- BID (PMID 19351772)
- CASP3 (PMID 17653085)
- CASP8 (PMID 19006566)

The compound affects the expression of protein:
- CRYM, NGEF, SAA4 (PMID 29501571)

The compound results in increased activity of protein:
- ESR1, ESR2 (PMID 23892311)
- ELK1 (PMID 15103026)

The compound results in decreased expression of:
- NEUROG1, RELN, TUBB3 (PMID 25524013)

The compound binds to protein:
- ALB (PMID 8946661)
- YY1 (PMID 39368342)

The compound metabolite results in increased activity of protein:
- ESR1, ESR2 (PMID 23892311)

The compound results in increased acetylation of protein:
- H3-4 (PMID 14576182)
- H4C16 (PMID 15103026)

The compound results in increased expression of:
- MAP2, MAPT (PMID 25524013)

The compound results in decreased palmitoylation of protein:
- AKAP5 (PMID 26348896)

The compound results in increased acetylation of promoter:
- FOLR1 (PMID 39237058)

The compound results in increased degradation of protein:
- HDAC2 (PMID 16294345)

The compound results in decreased methylation of:
- PALM2AKAP2 (PMID 29154799)

The compound results in increased methylation of:
- PALM2AKAP2 (PMID 29154799)

The compound results in decreased localization of protein:
- SOX17 (PMID 24154490)

The compound results in increased expression of protein alternative form:
- TP63 (PMID 20043870)

Interactions in context:
- [NOG protein co-treated with the compound co-treated with dorsomorphin co-treated with 4-(5-benzo(1,3)dioxol-5-yl-4-pyridin-2-yl-1H-imidazol-2-yl)benzamide] results in decreased expression of A2M-AS1 mRNA (PMID 27188386)
- [NOG protein co-treated with the compound co-treated with dorsomorphin co-treated with 4-(5-benzo(1,3)dioxol-5-yl-4-pyridin-2-yl-1H-imidazol-2-yl)benzamide] results in increased expression of AAK1 mRNA (PMID 27188386)
- [NOG protein co-treated with the compound co-treated with dorsomorphin co-treated with 4-(5-benzo(1,3)dioxol-5-yl-4-pyridin-2-yl-1H-imidazol-2-yl)benzamide] results in increased expression of ABAT mRNA (PMID 27188386)
- [NOG protein co-treated with the compound co-treated with dorsomorphin co-treated with 4-(5-benzo(1,3)dioxol-5-yl-4-pyridin-2-yl-1H-imidazol-2-yl)benzamide] results in increased expression of ABCA13 mRNA (PMID 27188386)
- [NOG protein co-treated with the compound co-treated with dorsomorphin co-treated with 4-(5-benzo(1,3)dioxol-5-yl-4-pyridin-2-yl-1H-imidazol-2-yl)benzamide] results in decreased expression of ABCA5 mRNA (PMID 27188386)
- ABCB1 protein affects the susceptibility to the compound (PMID 14749549)
- [NOG protein co-treated with the compound co-treated with dorsomorphin co-treated with 4-(5-benzo(1,3)dioxol-5-yl-4-pyridin-2-yl-1H-imidazol-2-yl)benzamide] results in increased expression of ABCB4 mRNA (PMID 27188386)
- [Hydralazine co-treated with the compound] results in decreased expression of ABCB5 mRNA (PMID 17183730)
- [NOG protein co-treated with the compound co-treated with dorsomorphin co-treated with 4-(5-benzo(1,3)dioxol-5-yl-4-pyridin-2-yl-1H-imidazol-2-yl)benzamide] results in increased expression of ABCB6 mRNA (PMID 27188386)

Compound: Valproic Acid (MeSH D014635)
